RHEA:55400: 7-cyano-7-carbaguanosine(15) in tRNA + NH4(+) = archaeosine(15) in tRNA

Left side:
- 7-cyano-7-carbaguanosine(15) in tRNA: GENERIC:10371; reactive part 7-cyano-7-carbaguanine 5'-phosphate residue (CHEBI:82850, position 15)
- NH4(+) [ammonium]: CHEBI:28938; formula H4N, charge 1; SMILES [NH4+]
Right side:
- archaeosine(15) in tRNA: GENERIC:14170; reactive part archaeosine residue (CHEBI:138803, position 15)
Reaction SMILES (left to right): *O[C@H]1[C@@H](O)[C@H](N2C=C(C#N)C3=C2N=C(N)NC3=O)O[C@@H]1COP(*)(=O)[O-].[H][N+]([H])([H])[H]>>*O[C@H]1[C@@H](O)[C@H](N2C=C(C(N)=[NH2+])C3=C2N=C(N)NC3=O)O[C@@H]1COP(*)(=O)[O-]
Status: approved, chemically balanced.
Cross-references: MetaCyc RXN-19021

Enzymes curated in Swiss-Prot (1 proteins, 1 organisms):
- Pyrobaculum calidifontis (strain DSM 21063 / JCM 11548 / VA1): queF-L, Archaeosine synthase (A3MSP1; experimental; PMID:28383498)

Literature: PMID:28383498
